A KEGG ortholog group

This ortholog is killer cell lectin-like receptor subfamily E memeber 1.
KEGG ortholog K27938
Symbol: KLRE1, NKG2I
